Reaction: gamma-Carotene <=> (2'S)-Deoxymyxol 2'-alpha-L-fucoside
KEGG reaction R07555

Equation:
gamma-Carotene <=> (2'S)-Deoxymyxol 2'-alpha-L-fucoside

Compounds:
- gamma-Carotene (C05435, C40H56)
- (2'S)-Deoxymyxol 2'-alpha-L-fucoside (C15940, C46H66O6)

Substrate-product pairs:
- gamma-Carotene / (2'S)-Deoxymyxol 2'-alpha-L-fucoside (RC01969)

Pathways:
- Carotenoid biosynthesis (map00906)
- Biosynthesis of secondary metabolites (map01110)

Comment:
- multi-step reaction
- 1',2'-hydratase(crtC-like)
- 3',4'-desaturase(crtD)
- 2'-hydroxylase(crtR-like)
- fucose transferase(crtX-like)
- incomplete reaction
